Pathway: UMP biosynthesis via de novo pathway
Organism: Bacillus licheniformis (strain ATCC 14580 / DSM 13 / JCM 2505 / CCUG 7422 / NBRC 12200 / NCIMB 9375 / NCTC 10341 / NRRL NRS-1264 / Gibson 46)

Class: Pyrimidine metabolism

Sub-pathway: (S)-dihydroorotate from bicarbonate
Step 2 of 3: Aspartate carbamoyltransferase catalytic subunit, gene pyrB (BLi01769), UniProt Q65JV0, EC 2.1.3.2
  carbamoyl phosphate + L-aspartate = N-carbamoyl-L-aspartate + phosphate + H(+) [RHEA:20013]
  Evidence for the pathway: by sequence model
Step 3 of 3: Dihydroorotase, gene pyrC (BLi01770), UniProt Q65JU9, EC 3.5.2.3
  (S)-dihydroorotate + H2O = N-carbamoyl-L-aspartate + H(+) [RHEA:24296]
  Cofactors: Zn(2+)
  Function: Catalyzes the reversible cyclization of carbamoyl aspartate to dihydroorotate.
  Evidence for the pathway: by sequence model

Sub-pathway: orotate from (S)-dihydroorotate (NAD(+) route)
Step 1 of 1: Dihydroorotate dehydrogenase B (NAD(+)), electron transfer subunit, gene pyrK (BLi01773), UniProt Q65JU6
  Cofactors: [2Fe-2S] cluster, FAD
  Function: Responsible for channeling the electrons from the oxidation of dihydroorotate from the FMN redox center in the PyrD type B subunit to the ultimate electron acceptor NAD(+).
  Evidence for the pathway: by sequence model

Sub-pathway: UMP from orotate
Step 1 of 2: Orotate phosphoribosyltransferase, gene pyrE (BLi01776), UniProt Q65JU3, EC 2.4.2.10
  orotidine 5'-phosphate + diphosphate = orotate + 5-phospho-alpha-D-ribose 1-diphosphate [RHEA:10380]
  Cofactors: Mg(2+)
  Evidence for the pathway: by sequence model
Step 2 of 2: Orotidine 5'-phosphate decarboxylase, gene pyrF (BLi01775), UniProt Q65JU4, EC 4.1.1.23
  orotidine 5'-phosphate + H(+) = UMP + CO2 [RHEA:11596]
  Function: Catalyzes the decarboxylation of orotidine 5'-monophosphate (OMP) to uridine 5'-monophosphate (UMP).
  Evidence for the pathway: by sequence model
